paroxetine
Type: chemical
Organism: Homo sapiens
Identifier: CHEBI:7936

Targets:
- paroxetine (chemical) down-regulates the activity of SLC6A4 by chemical inhibition. PMID 18487050, PMID 9537821